(3E)-4,8-dimethylnona-1,3,7-triene biosynthesis II

Source: MetaCyc pathway diagram

Processes:
1. H2O + (3S)-2,3-epoxy-2,3-dihydrosqualene => arabidiol
   catalysed by: arabidiol synthase

Identifier: PWY-6007
